Pathway: L-threonine biosynthesis
Organism: Saccharolobus islandicus (strain L.S.2.15 / Lassen #1) (Sulfolobus islandicus)

Class: Amino-acid biosynthesis

Sub-pathway: L-threonine from L-aspartate
Step 4 of 5: Homoserine kinase, gene thrB (LS215_0195), UniProt C3MK52, EC 2.7.1.39
  L-homoserine + ATP = O-phospho-L-homoserine + ADP + H(+) [RHEA:13985]
  Location: Cytoplasm
  Function: Catalyzes the ATP-dependent phosphorylation of L-homoserine to L-homoserine phosphate.
  Evidence for the pathway: by sequence model
